desacetyladriamycin
Mus musculus, Comparative Toxicogenomics Database, MeSH C028738

Effects on cell and tissue processes:
- desacetyladriamycin results in increased membrane lipid catabolic process, in Microsomes (PMID 6411900)
